Reaction: LysoPE(0:0/15:0) [side 1] = LysoPE(0:0/15:0) [side 2]
Mass and charge balanced. Transport between compartments.
Compounds:
- LysoPE(0:0/15:0) (MNXM60776; chebi:168421), C20H42NO7P, charge 0, SMILES CCCCCCCCCCCCCCC(=O)O[C@H](CO)COP(=O)(O)OCCN

The same reaction in each source database:
- BiGG: 1-Pentadecanoylglycerophosphoethanolamine (C15:0 Pe) [model boundary] = 1-Pentadecanoylglycerophosphoethanolamine (C15:0 Pe) [extracellular]
- BiGG: 1-Pentadecanoylglycerophosphoethanolamine (C15:0 Pe) [cytosol] = 1-Pentadecanoylglycerophosphoethanolamine (C15:0 Pe) [extracellular]

Names: Exchange of 1-Pentadecanoylglycerophosphoethanolamine (C15:0 Pe); Transport of 1-Pentadecanoylglycerophosphoethanolamine (C15:0 Pe), Vescicular

Source identifiers: BiGG EX_pe15_hs_e, BiGG PE15_HSt1e
MetaNetX MNXR156996
